hsa-let-7e-5p
Mus musculus, miRTarBase

Content: experimentally tested microRNA to target interactions; genes are those of the organism named

Repressed targets with strong evidence (1):
- Ccr7 (C-C motif chemokine receptor 7): Luciferase reporter assay, qRT-PCR; PMID 33630421

Weak evidence from HITS-CLIP聽, PMID 24038734 (2):
- Ankrd69 (ankyrin repeat domain 69)
- Thbs1 (thrombospondin 1)
